Curated chemical-gene interactions, Comparative Toxicogenomics Database
Organism: organism not stated

Interactions in context:
- Diclofenac inhibits the reaction [SLC22A8 protein results in increased uptake of the compound metabolite] (PMID 26525112)
- Flavonoids inhibits the reaction [SLC22A8 protein results in increased uptake of the compound metabolite] (PMID 26525112)
- Quercetin inhibits the reaction [SLC22A8 protein results in increased uptake of the compound metabolite] (PMID 26525112)
- SLC22A8 protein results in increased uptake of the compound metabolite (PMID 26525112)
- Telmisartan inhibits the reaction [SLC22A8 protein results in increased uptake of the compound metabolite] (PMID 26525112)

Compound: steviol (MeSH C012042)
